Drug: Liprotamase (USAN)
KEGG drug D09356
Also called: Trizytek (TN)

Efficacy
Digestant (enzyme)

Comment
pancreatic enzyme product

Cross-references
CAS: 884502-91-4
PubChem: 96026036
